Reaction: 2-Hydroxy-8-methylchromene-2-carboxylate <-> 2-Hydroxy-3-methylbenzalpyruvate (SABIO-RK)